MNXR175131: xenobiotic-transporting ATPase

Reaction: H(+) [side 1] + ADP [side 1] + gentamicin C1(5+) [side 2] + phosphate [side 1] = ATP [side 1] + gentamicin C1(5+) [side 1] + H2O [side 1]
Mass and charge balanced. Transport between compartments.
Compounds:
- H(+) (MNXM1; mnx:PROTON), H, charge 1, SMILES [H+]
- ADP (MNXM40333; chebi:456216), C10H12N5O10P2, charge -3, SMILES NC1=NC=NC2=C1N=CN2[C@@H]1O[C@H](COP(=O)([O-])OP(=O)([O-])[O-])[C@@H](O)[C@H]1O
- gentamicin C1(5+) (MNXM738023; chebi:230466), C21H48N5O7, charge 5, SMILES C[NH2+][C@@H]1[C@@H](O)[C@@H](O[C@@H]2[C@@H](O)[C@H](O[C@H]3O[C@H]([C@@H](C)[NH2+]C)CC[C@H]3[NH3+])[C@@H]([NH3+])C[C@H]2[NH3+])OC[C@]1(C)O
- phosphate (MNXM9; chebi:43474), HO4P, charge -2, SMILES [H]OP(=O)([O-])[O-]
- ATP (MNXM3; chebi:30616), C10H12N5O13P3, charge -4, SMILES NC1=NC=NC2=C1N=CN2[C@@H]1O[C@H](COP(=O)([O-])OP(=O)([O-])OP(=O)([O-])[O-])[C@@H](O)[C@H]1O
- H2O (WATER; mnx:WATER), H2O, charge 0, SMILES [H]O[H]
EC numbers: 3.6.3.44 (Transferred entry: 7.6.2.2)

The same reaction in each source database:
- ModelSEED rxn18829 (xenobiotic-transporting ATPase; 3.6.3.44-RXN.ce.metaexp.CPD-14213_CPD-14213; ATP phosphohydrolase (steroid-exporting); ATP phosphohydrolase (xenobiotic-exporting); MDR protein; P-glycoprotein; PDR protein; multidrug-resistance protein; pleiotropic-drug-resistance protein; steroid-transporting ATPase): H2O [inside] + ATP [inside] + Gentamicin C1 [inside] = ADP [inside] + Phosphate [inside] + H+ [inside] + Gentamicin C1 [outside]
